Organism: Pseudomonas aeruginosa PAO1
Location: Cytoplasmic
General function: carbon utilization, aromatic compound catabolic process, cellular catabolic process, oxidation-reduction process
Specific function: 2 iron, 2 sulfur cluster binding, electron carrier activity, iron-sulfur cluster binding, oxidoreductase activity

## Gene Ontology
Function: 2 iron, 2 sulfur cluster binding; electron carrier activity; iron-sulfur cluster binding; oxidoreductase activity
Process: carbon utilization; aromatic compound catabolic process; cellular catabolic process; oxidation-reduction process

Protein: vanillate O-demethylase oxidoreductase (vanB, PA4905)